EC 3.4.21.4: trypsin (BRENDA) (part 3 of 19)
Reaction: preferential cleavage: Arg-/-, Lys-/-

Reaction and mechanism:
- preferential cleavage: Arg-/-, Lys-/- (catalytic mechanism involving both His57 and Asp102, overview); Bos taurus [Wahlgren 2011]
- preferential cleavage: Arg-/-, Lys-/- (mechanism); Bos taurus [Bode 1979]

Natural substrates and products:
- active 1918 pandemic flu viral neuraminidase is resistant to trypsin digestion; Homo sapiens [Wu 2009a]
- capable of agglutinating both bloodstream-form and procyclic trypanosomes as well as rabbit red blood cells; Glossina longipennis [Osir 1995]
- does not cleave enhanced green fluorescent protein-T1m and wild type enhanced green fluorescent protein; Homo sapiens [Chen 2009]
- enzyme pancreatic isoforms cationic trypsin and anionic trypsin show activity on human proteinase-activated receptors PAR-1, PAR-2, PAR-3 comparable to that of bovine pancreatic trypsin. Mesotrypsin cannot activate or disable proteinase-activated receptors in human epithelial cells, but activates PAR-1 in human astrocytoma cells; Homo sapiens [Grishina 2005]
- salmon trypsin induces interleukin-8 production in human airway epithelial cells, purified salmon trypsin activates nuclear factor-kappa B-mediated gene expression in HeLa cells overexpressing human protease-activated receptor-2, the production of interleukin-8 by salmon trypsin is mediated by protease-activated receptor-2; Salmo salar [Larsen 2008]
- the sequence of trypsin is IVGGY; Homo sapiens [Elphick 2008]
- trypsin is involved in the progesterone-induced acrosome reaction in canine spermatozoa; Canis lupus familiaris [Deppe 2010]
- trypsin treatment alters a number of characteristics of KATP channel pharmacology, this may be due to action at possibly more than one site but includes the functional cleavage of the sulfonylurea receptor from the KATP channel; Rattus norvegicus [Lee 1994]
- trypsin treatment increases zone of polarizing activity signaling of non-zone of polarizing activity tissue; Bos taurus [Stefanov 2009]
- trypsin-catalyzed peptide synthesis with inverse substrates as acyl donor components, overview; Gadus morhua [Fuchise 2010]
- additional information; comment, then products: trypsin specifically cleaves the peptide bond on the carboxyl side of Lys and Arg residues. It is characterized by a common catalytic mechanism involving the catalytic triad of three essential amino acid residues His57, Asp102, and Ser195 and a substrate determinant residue Asp189 (not stated); Pleurogrammus azonus [Kanno 2011a]
- DrmSP8-36 + H2O -> ? (trypsin is the major endopeptidase regulating N-terminal truncated sex peptide DrmSP8-36 in hemolymph, the trypsin cleavage site R7-K8 is essential for release of the C-terminal fragment SP8-36 from sperm tail, the protein is cleaved more rapidly and completely in mated female hemolymph); Drosophila melanogaster [Pilpel 2008]
- enhanced green fluorescent protein-T1 + H2O -> ? (enhanced green fluorescent protein-T1 is specifically cleaved into two major fragments by trypsin at the grafted cleavage site, approximately 20 and 8 kDa); Homo sapiens [Chen 2009]
- enhanced green fluorescent protein-T2 + H2O -> ? (enhanced green fluorescent protein-T2 is specifically cleaved into two major fragments by trypsin at the grafted cleavage site, approximately 18 and 10 kDa); Homo sapiens [Chen 2009]
- Gelatin + H2O -> ?; Homo sapiens [Stenman 2005]
- human cartilage collagen type II + H2O -> ? (use of enzyme and its regulators as markers of prognosis and disease activity in rheumatoid arthritis); Homo sapiens [Stenman 2005]
- intestinal alkaline sphingomyelinase bound to mucosa + H2O -> free intestinal alkaline sphingomyelinase (cleavage at R440, first tryptic site upstream of signal anchor. Physiological role of enzyme in sphingomyelin digestion); Sus scrofa [Wu 2004]
- protease-activated receptor-1 + H2O -> ? (activation); Bos taurus [Kwong 2010]
- protease-activated receptor-2 + H2O -> ? (activation); Bos taurus [Kwong 2010]
- protease-activated receptor-3 + H2O -> ? (activation); Bos taurus [Kwong 2010]
- protease-activated receptor-4 + H2O -> ? (activation); Bos taurus [Kwong 2010]

Substrates and products:
- Arg-4-methylcoumaryl-7-amide and Suc-Leu-Leu-Val-Lys-4-methylcoumaryl-7-amide are poor substrates, substrate specificities of trypsin A and B, overview; Lateolabrax japonicus [Cai 2011]
- Asp189 is responsible for the specificity of the enzyme; Bos taurus [Bode 1979]
- cleavage of the potentially inhibitory peptides by isozyme trypsin-3, substrate specificity, overview; Homo sapiens [Wu 2010]
- does not hydrolyse D-Tat; Bos taurus [Jung 2008]
- does not hydrolyze o-aminobenzoyl-AHGRGAGQ-(2,4-dinitrophenyl-ethylene diamine) and o-aminobenzoyl-ATGRGAGQ-(2,4-dinitrophenyl-ethylene diamine); Musca domestica [Lopes 2006]
- does not hydrolyze o-aminobenzoyl-ASGRGAGQ-(2,4-dinitrophenyl-ethylene diamine), o-aminobenzoyl-ADGRGAGQ-(2,4-dinitrophenyl-ethylene diamine), o-aminobenzoyl-AYGRGAGQ-(2,4-dinitrophenyl-ethylene diamine), o-aminobenzoyl-ANGRGAGQ-(2,4-dinitrophenyl-ethylene diamine), o-aminobenzoyl-AHGRGAGQ-(2,4-dinitrophenyl-ethylene diamine), and o-aminobenzoyl-ATGRGAGQ-(2,4-dinitrophenyl-ethylene diamine); Diatraea saccharalis [Lopes 2006]
- does not react with proteinase-activated receptor 2; Homo sapiens [Wang 2006]
- exhibits a relatively high specificity for Lys/Arg-Ser/Thr peptide bonds; Homo sapiens [Szepessy 2006]
- identification of autolytic cleavage sites within the trypsin I molecule, overview; Gadus morhua [Stefansson 2010]
- no substrate: type II collagen; Bos taurus [Stenman 2005]
- no substrates: benzyloxycarbonyl-Phe-Arg-7-amido-4-methylcoumarin, benzyloxycarbonyl-Arg-Arg-7-amido-4-methylcoumarin, succinyl-Leu-Leu-Val-Tyr-7-amido-4-methylcoumarin, Lys-7-amido-4-methylcoumarin and Arg-7-amido-4-methylcoumarin; Channa argus [Zhou 2012]
- strong interaction of Phe in position P4 with enzyme; Bos taurus [Zablotna 2004]
- the active centre is the catalytic triad: His57, Ser195, Asp102; Sus scrofa [Johnson 1999]
- the enzyme from catayzes also the reverse reaction and synthesizes Nalpha-(tert-butoxycarbonyl)-L-alanyl-L-alanine-4-nitroanilide from Nalpha-(tert-butoxycarbonyl)-L-alanine-4-guanidinophenyl ester as acyl donor and L-alanine-p-nitroanilide (L-Ala-pNA) as acyl acceptor, overview; Gadus macrocephalus [Fuchise 2009]
- the purified trypsin from Colossoma macropomum shows substrate specificity for arginine at P1, efficiently hydrolizing substrates with leucine and lysine at P2 and serine and arginine at P10; Colossoma macropomum [Marcuschi 2010]
- three-dimensional structure and topological specificities, substrate recognition in which residue 71 plays a crucial role, overview. Identification of amino acid residue(s) related to collagen binding of wild-type and mutant enzymes; Streptomyces omiyaensis [Uesugi 2011]
- three-dimensional structure and topological specificities, substrate recognition, overview. The neighboring residues Leu71 and Gln72 in the N-terminal beta-barrel domain of the enzyme synergistically play an important role in substrate recognition. Identification of amino acid residue(s) related to collagen binding for wild-type and mutant enzymes; Streptomyces griseus [Uesugi 2011]
- trypsin shows protease and esterase activities; Homo sapiens [De 2010]
- trypsin-catalyzed peptide synthesis using 4-amidino- and 4-guanidinophenyl esters of Nalpha-tert-butyloxycarbonyl-amino acid as acyl donor components with two types of acyl acceptors, overview; Gadus morhua [Fuchise 2010]
- very low activity with dietary protein and azocasein; Helicoverpa zea [Volpicella 2003]
- (benzyloxycarbonyl-L-alanyl-L-arginine)2-rhodamine-110 + 2 H2O -> 2 benzyloxycarbonyl-L-alanyl-L-arginine + rhodamine-110 (specific trypsin substrate); Sus scrofa [Mayoral 2009]
- 2-aminobenzoyl-AAGRGAGQ-(2,4-dinitrophenyl-ethylene diamine) + H2O -> 2-aminobenzoyl-AAGR + GAGQ-(2,4-dinitrophenyl-ethylene diamine); Periplaneta americana [Marana 2002]
- 2-aminobenzoyl-AEGRGAGQ-(2,4-dinitrophenyl-ethylene diamine) + H2O -> 2-aminobenzoyl-AEGR + GAGQ-(2,4-dinitrophenyl-ethylene diamine); Periplaneta americana [Marana 2002]
- 2-aminobenzoyl-AEGRGAGQ-(2,4-dinitrophenyl-ethylene diamine) -> 2-aminobenzoyl-AEGRGAGQ-(2,4-dinitrophenyl-ethylene diamine); Periplaneta americana [Marana 2002]
- 2-aminobenzoyl-AFGRGAGQ-(2,4-dinitrophenyl-ethylene diamine) + H2O -> 2-aminobenzoyl-AFGR + GAGQ-(2,4-dinitrophenyl-ethylene diamine); Periplaneta americana [Marana 2002]
- 2-aminobenzoyl-AFGRGAGQ-(2,4-dinitrophenyl-ethylene diamine) -> 2-aminobenzoyl-AFGRGAGQ-(2,4-dinitrophenyl-ethylene diamine); Periplaneta americana [Marana 2002]
- 2-aminobenzoyl-AGGR + MAGQ-(2,4-dinitrophenyl-ethylene diamine) + H2O -> 2-aminobenzoyl-AGGR + MAGQ-(2,4-dinitrophenyl-ethylene diamine); Periplaneta americana [Marana 2002]
- 2-aminobenzoyl-AGGRAAGQ-(2,4-dinitrophenyl-ethylene diamine) + H2O -> 2-aminobenzoyl-AGGR + AAGQ-(2,4-dinitrophenyl-ethylene diamine); Periplaneta americana [Marana 2002]
- 2-aminobenzoyl-AGGRDAGQ-(2,4-dinitrophenyl-ethylene diamine) + H2O -> 2-aminobenzoyl-AGGR + DAGQ-(2,4-dinitrophenyl-ethylene diamine); Periplaneta americana [Marana 2002]
- 2-aminobenzoyl-AGGREAGQ-(2,4-dinitrophenyl-ethylene diamine) + H2O -> 2-aminobenzoyl-AGGR + EAGQ-(2,4-dinitrophenyl-ethylene diamine); Periplaneta americana [Marana 2002]
- 2-aminobenzoyl-AGGRFAGQ-(2,4-dinitrophenyl-ethylene diamine) + H2O -> 2-aminobenzoyl-AGGR + FAGQ-(2,4-dinitrophenyl-ethylene diamine); Periplaneta americana [Marana 2002]
- 2-aminobenzoyl-AGGRHAGQ-(2,4-dinitrophenyl-ethylene diamine) + H2O -> 2-aminobenzoyl-AGGR + HAGQ-(2,4-dinitrophenyl-ethylene diamine); Periplaneta americana [Marana 2002]
- 2-aminobenzoyl-AGGRIAGQ-(2,4-dinitrophenyl-ethylene diamine) + H2O -> 2-aminobenzoyl-AGGR + IAGQ-(2,4-dinitrophenyl-ethylene diamine); Periplaneta americana [Marana 2002]
- 2-aminobenzoyl-AGGRKAGQ-(2,4-dinitrophenyl-ethylene diamine) + H2O -> 2-aminobenzoyl-AGGR + KAGQ-(2,4-dinitrophenyl-ethylene diamine); Periplaneta americana [Marana 2002]
- 2-aminobenzoyl-AGGRLAGQ-(2,4-dinitrophenyl-ethylene diamine) + H2O -> 2-aminobenzoyl-AGGR + LAGQ-(2,4-dinitrophenyl-ethylene diamine); Periplaneta americana [Marana 2002]
- 2-aminobenzoyl-AGGRMAGQ-(2,4-dinitrophenyl-ethylene diamine) + H2O -> 2-aminobenzoyl-AGGR + MAGQ-(2,4-dinitrophenyl-ethylene diamine); Periplaneta americana [Marana 2002]
- 2-aminobenzoyl-AGGRNAGQ-(2,4-dinitrophenyl-ethylene diamine) + H2O -> 2-aminobenzoyl-AGGR + NAGQ-(2,4-dinitrophenyl-ethylene diamine); Periplaneta americana [Marana 2002]
- 2-aminobenzoyl-AGGRQAGQ-(2,4-dinitrophenyl-ethylene diamine) + H2O -> 2-aminobenzoyl-AGGR + QAGQ-(2,4-dinitrophenyl-ethylene diamine); Periplaneta americana [Marana 2002]
- 2-aminobenzoyl-AGGRSAGQ-(2,4-dinitrophenyl-ethylene diamine) + H2O -> 2-aminobenzoyl-AGGR + SAGQ-(2,4-dinitrophenyl-ethylene diamine); Periplaneta americana [Marana 2002]
- 2-aminobenzoyl-AGGRTAGQ-(2,4-dinitrophenyl-ethylene diamine) + H2O -> 2-aminobenzoyl-AGGR + TAGQ-(2,4-dinitrophenyl-ethylene diamine); Periplaneta americana [Marana 2002]
- 2-aminobenzoyl-AGGRVAGQ-(2,4-dinitrophenyl-ethylene diamine) + H2O -> 2-aminobenzoyl-AGGR + VAGQ-(2,4-dinitrophenyl-ethylene diamine); Periplaneta americana [Marana 2002]
- 2-aminobenzoyl-AGGRYAGQ-(2,4-dinitrophenyl-ethylene diamine) + H2O -> 2-aminobenzoyl-AGGR + YAGQ-(2,4-dinitrophenyl-ethylene diamine); Periplaneta americana [Marana 2002]
- 2-aminobenzoyl-AGHRGAGQ-(2,4-dinitrophenyl-ethylene diamine) + H2O -> 2-aminobenzoyl-AGHR + GAGQ-(2,4-dinitrophenyl-ethylene diamine); Tenebrio molitor, Diatraea saccharalis [Lopes 2006]
- 2-aminobenzoyl-AGLRGAGQ-(2,4-dinitrophenyl-ethylene diamine) + H2O -> 2-aminobenzoyl-AGLR + GAGQ-(2,4-dinitrophenyl-ethylene diamine); Tenebrio molitor, Diatraea saccharalis [Lopes 2006]
- 2-aminobenzoyl-AGMRGAGQ-(2,4-dinitrophenyl-ethylene diamine) + H2O -> 2-aminobenzoyl-AGMR + GAGQ-(2,4-dinitrophenyl-ethylene diamine); Tenebrio molitor, Diatraea saccharalis [Lopes 2006]
- 2-aminobenzoyl-AGNRGAGQ-(2,4-dinitrophenyl-ethylene diamine) + H2O -> 2-aminobenzoyl-AGNR + GAGQ-(2,4-dinitrophenyl-ethylene diamine); Tenebrio molitor, Diatraea saccharalis [Lopes 2006]
- 2-aminobenzoyl-AGTRGAGQ-(2,4-dinitrophenyl-ethylene diamine) + H2O -> 2-aminobenzoyl-AGTR + GAGQ-(2,4-dinitrophenyl-ethylene diamine); Periplaneta americana, Tenebrio molitor [Marana 2002, Lopes 2006]
- 2-aminobenzoyl-AGYRGAGQ-(2,4-dinitrophenyl-ethylene diamine) + H2O -> 2-aminobenzoyl-AGYR + GAGQ-(2,4-dinitrophenyl-ethylene diamine); Tenebrio molitor [Lopes 2006]
- 2-aminobenzoyl-AIGRGAGQ-(2,4-dinitrophenyl-ethylene diamine) + H2O -> 2-aminobenzoyl-AIGR + GAGQ-(2,4-dinitrophenyl-ethylene diamine); Periplaneta americana [Marana 2002]
- 2-aminobenzoyl-AKGRGAGQ-(2,4-dinitrophenyl-ethylene diamine) + H2O -> 2-aminobenzoyl-AKGR + GAGQ-(2,4-dinitrophenyl-ethylene diamine); Periplaneta americana [Marana 2002]
- 2-aminobenzoyl-ALGRGAGQ-(2,4-dinitrophenyl-ethylene diamine) + H2O -> 2-aminobenzoyl-ALGR + GAGQ-(2,4-dinitrophenyl-ethylene diamine); Periplaneta americana [Marana 2002]
- 2-aminobenzoyl-AMGRGAGQ-(2,4-dinitrophenyl-ethylene diamine) + H2O -> 2-aminobenzoyl-AMGR + GAGQ-(2,4-dinitrophenyl-ethylene diamine); Periplaneta americana [Marana 2002]
- 2-aminobenzoyl-AQGRGAGQ-(2,4-dinitrophenyl-ethylene diamine) + H2O -> 2-aminobenzoyl-AQGR + GAGQ-(2,4-dinitrophenyl-ethylene diamine); Periplaneta americana [Marana 2002]
- 2-aminobenzoyl-AVGRGAGQ-(2,4-dinitrophenyl-ethylene diamine) + H2O -> 2-aminobenzoyl-AVGR + GAGQ-(2,4-dinitrophenyl-ethylene diamine); Periplaneta americana [Marana 2002]
- 4-methylumbelliferyl-4-guanidinobenzoate + H2O -> 4-methylumbelliferol + 4-guanidinobenzoate; Homo sapiens [Gombos 2008]
- Abz-ERFK-EDDnp + H2O -> Abz-ER + FK-EDDnp; Colossoma macropomum [Marcuschi 2010]
- Abz-FRFK-EDDnp + H2O -> Abz-FR + FK-EDDnp; Colossoma macropomum [Marcuschi 2010]
- Abz-GRFK-EDDnp + H2O -> Abz-GR + FK-EDDnp; Colossoma macropomum [Marcuschi 2010]
- Abz-HRFK-EDDnp + H2O -> Abz-HR + FK-EDDnp; Colossoma macropomum [Marcuschi 2010]
- Abz-KRFK-EDDnp + H2O -> Abz-KR + FK-EDDnp; Colossoma macropomum [Marcuschi 2010]
- Abz-LRFK-EDDnp + H2O -> Abz-LR + FK-EDDnp; Colossoma macropomum [Marcuschi 2010]
- Abz-NRFK-EDDnp + H2O -> Abz-NR + FK-EDDnp; Colossoma macropomum [Marcuschi 2010]
- Abz-QRFK-EDDnp + H2O -> Abz-QR + FK-EDDnp; Colossoma macropomum [Marcuschi 2010]
- Abz-RDFK-EDDnp + H2O -> Abz-R + DFK-EDDnp; Colossoma macropomum [Marcuschi 2010]
- Abz-REFK-EDDnp + H2O -> Abz-R + EFK-EDDnp; Colossoma macropomum [Marcuschi 2010]
- Abz-RGFK-EDDnp + H2O -> Abz-R + GFK-EDDnp; Colossoma macropomum [Marcuschi 2010]
- Abz-RHFK-EDDnp + H2O -> Abz-R + HFK-EDDnp; Colossoma macropomum [Marcuschi 2010]
- Abz-RNFK-EDDnp + H2O -> Abz-R + NFK-EDDnp; Colossoma macropomum [Marcuschi 2010]
- Abz-RPFK-EDDnp + H2O -> Abz-R + PFK-EDDnp; Colossoma macropomum [Marcuschi 2010]
- Abz-RQFK-EDDnp + H2O -> Abz-R + QFK-EDDnp; Colossoma macropomum [Marcuschi 2010]
- Abz-RRFK-EDDnp + H2O -> Abz-R + RFK-EDDnp; Colossoma macropomum [Marcuschi 2010]
- Abz-RSFK-EDDnp + H2O -> Abz-R + SFK-EDDnp; Colossoma macropomum [Marcuschi 2010]
- Abz-RTFK-EDDnp + H2O -> Abz-R + TFK-EDDnp; Colossoma macropomum [Marcuschi 2010]
- Abz-RVFK-EDDnp + H2O -> Abz-R + VFK-EDDnp; Colossoma macropomum [Marcuschi 2010]
- Abz-RYFK-EDDnp + H2O -> Abz-R + YFK-EDDnp; Colossoma macropomum [Marcuschi 2010]
- Abz-VRFK-EDDnp + H2O -> Abz-VR + FK-EDDnp; Colossoma macropomum [Marcuschi 2010]
- Abz-WRFK-EDDnp + H2O -> Abz-WR + FK-EDDnp; Colossoma macropomum [Marcuschi 2010]
- Abz-YRFK-EDDnp + H2O -> Abz-YR + FK-EDDnp; Colossoma macropomum [Marcuschi 2010]
- acetyl-Ala-Val-(L-alpha-aminobutyryl)-Pro-Arg(NO2)-4-nitroanilide + H2O -> ?; Bos taurus [Lesner 2001]
- acetyl-Ala-Val-(L-alpha-aminobutyryl)-Pro-Arg-4-nitroanilide + H2O -> acetyl-Ala-Val-(L-alpha-aminobutyryl)-Pro-Arg + 4-nitroaniline; Bos taurus [Lesner 2001]
- acetyl-Ala-Val-(L-alpha-aminobutyryl)-Pro-Har-4-nitroanilide + H2O -> acetyl-Ala-Val-(L-alpha-aminobutyryl)-Pro-Har + 4-nitroaniline; Bos taurus [Lesner 2001]
- acetyl-Ala-Val-(L-alpha-aminobutyryl)-Pro-Lys-4-nitroanilide + H2O -> ?; Bos taurus [Lesner 2001]
- acetyl-Ala-Val-(L-alpha-aminobutyryl)-Pro-N-omega-hydroxy-L-arginine-4-nitroanilide + H2O -> ?; Bos taurus [Lesner 2001]
- acetyl-Ala-Val-(L-alpha-aminobutyryl)-Pro-Phe(p-CN)-4-nitroanilide + H2O -> ?; Bos taurus [Lesner 2001]
- acetyl-Ala-Val-(L-alpha-aminobutyryl)-Pro-Phe(p-NH2)-4-nitroanilide + H2O -> ?; Bos taurus [Lesner 2001]
- acetyl-L-Phe-L-Ala-L-Thr-(4-guanidino)-L-Phe-NH-(3-carbamoyl-4-nitrophenol) + H2O -> acetyl-L-Phe-L-Ala-L-Thr-(4-guanidino)-L-Phe + 5-amino-2-nitrobenzamide; Bos taurus [Legowska 2009]
- AGPYAHSS + H2O -> ? (trypsin N143H/E151H hydrolyzes the peptide exclusively in presence of Ni2+ or Zn2+ with high levels of catalytic efficiency); Rattus norvegicus [Willett 1995]
- alpha-amylase + H2O -> ?; Streptomyces griseus [Stosova 2008]
- alpha-casein + H2O -> (not stated); Homo sapiens [Morisawa 2009]
- alpha-casein + H2O -> ?; Homo sapiens [Wu 2010]
- alpha-N-p-tosyl-L-arginine methyl ester + H2O -> alpha-N-p-tosyl-L-arginine + methanol; Lutjanus vitta [Khantaphant 2010]
- ANVIPFKVHFRAAFC + H2O -> ANVIPFK + VHFR + AAFC; Bos taurus [Li 2008]
- apomyoglobin + H2O -> ?; Bos taurus [Kalli 2008]
- Arg-4-nitroanilide + H2O -> Arg + 4-nitroaniline; Helicoverpa zea [Volpicella 2003]
- benzoyl-Arg 4-nitroanilide + H2O -> benzoyl-Arg + 4-nitroaniline; Engraulis japonicus [Ahsan 2001]
- benzoyl-Arg ethyl ester + H2O -> benzoyl-Arg + ethanol; Engraulis japonicus [Ahsan 2001]
- benzoyl-Arg ethyl ester + leucinamide -> benzoyl-Arg leucinamide + ethanol; Bos taurus [Blanco 1991]
- benzoyl-Arg-4-nitroanilide + H2O -> benzoyl-Arg + 4-nitroaniline; Helicoverpa zea [Volpicella 2003]
- benzoyl-Arg-p-nitroanilide + H2O -> benzoyl-Arg + p-nitroaniline; Bos taurus, Gadus morhua [Asgeirsson 2006]
- benzoyl-DL-Arg-4-nitroanilide + H2O -> benzoyl-DL-Arg + 4-nitroaniline; Oncorhynchus tshawytscha, Oreochromis niloticus, Pterygoplichthys disjunctivus, Cirrhinus mrigala, Bos taurus [Kurtovic 2006, Unajak 2012, Villalba-Villalba 2013, Khangembam 2015, Lacerda 2014]
- benzoyl-DL-Arg-7-amido-4-methylcoumarin + H2O -> benzoyl-DL-Arg + 7-amino-4-methylcoumarin; Homo sapiens [Chen 2009]
- benzoyl-DL-Arg-p-nitroanilide + H2O -> benzoyl-DL-Arg + p-nitroaniline; Homo sapiens [Chen 2009]
- benzoyl-DL-arginine-p-nitroanilide + H2O -> benzoyl-DL-arginine + p-nitroaniline; Sarda sarda [Klomklao 2007]
- benzoyl-L-Arg amide + H2O -> ? (beta-trypsin is about 40% more active than alpha trypsin); Bos taurus [Foucault 1974]
- benzoyl-L-Arg-4-nitroanilide + H2O -> benzoyl-L-Arg + 4-nitroaniline; Bos taurus [Sienczyk 2006]
- benzoyl-L-arginine-p-nitroanilide + H2O -> benzoyl-L-arginine + p-nitroaniline; Bos taurus, Oncorhynchus keta [Toyota 2007]
- benzyloxycarbonyl-Arg-4-nitroanilide + H2O -> benzyloxycarbonyl-Arg + 4-nitrolaniline; Helicoverpa zea [Volpicella 2003]
- benzyloxycarbonyl-Arg-Arg-4-nitroanilide + H2O -> ?; Helicoverpa zea [Volpicella 2003]
- benzyloxycarbonyl-Arg-thiobenzyl ester + H2O -> benzyloxycarbonyl-Arg + phenylmethanethiol; Rattus norvegicus [Wang 1997]
- benzyloxycarbonyl-Gln-Arg-Arg-7-amido-4-methylcoumarin + H2O -> benzyloxycarbonyl-Gln-Arg-Arg + 7-amino-4-methylcoumarin (94.8% of the activtiy with benzyloxycarbonyl-Phe-Ser-Arg-7-amido-4-methylcoumarin); Channa argus [Zhou 2012]
- benzyloxycarbonyl-Glu-Arg-Arg-7-amido-4-methylcoumarin + H2O -> benzyloxycarbonyl-Glu-Arg-Arg + 7-amino-4-methylcoumarin (75.2% of the activtiy with benzyloxycarbonyl-Phe-Ser-Arg-7-amido-4-methylcoumarin); Channa argus [Zhou 2012]
- benzyloxycarbonyl-Glu-Lys-Lys-7-amido-4-methylcoumarin + H2O -> benzyloxycarbonyl-Glu-Lys-Lys + 7-amino-4-methylcoumarin (14.8% of the activtiy with benzyloxycarbonyl-Phe-Ser-Arg-7-amido-4-methylcoumarin); Channa argus [Zhou 2012]
- benzyloxycarbonyl-Gly-Pro-Arg-4-methylcoumarin 7-amide + H2O -> ?; Rattus norvegicus [Willett 1995]
- benzyloxycarbonyl-Gly-Pro-Arg-p-nitroanilide + H2O -> benzyloxycarbonyl-Gly-Pro-Arg + p-nitroaniline; Gadus morhua [Asgeirsson 2006]
- benzyloxycarbonyl-L-glutaminyl-L-arginyl-L-arginine-4-methylcoumaryl-7-amide + H2O -> benzyloxycarbonyl-L-glutaminyl-L-arginyl-L-arginine + 7-amino-4-methylcoumarin; Lateolabrax japonicus [Cai 2011]
- benzyloxycarbonyl-L-glutamyl-L-lysyl-L-lysine-4-methylcoumaryl-7-amide + H2O -> benzyloxycarbonyl-L-glutamyl-L-lysyl-L-lysine + 7-amino-4-methylcoumarin (low activity); Lateolabrax japonicus [Cai 2011]
- benzyloxycarbonyl-L-leucyl-L-arginyl-L-arginine-4-methylcoumaryl-7-amide + H2O -> benzyloxycarbonyl-L-leucyl-L-arginyl-L-arginine + 7-amino-4-methylcoumarin; Lateolabrax japonicus [Cai 2011]
- benzyloxycarbonyl-L-leucyl-L-lysyl-L-arginine-4-methylcoumaryl-7-amide + H2O -> benzyloxycarbonyl-L-leucyl-L-lysyl-L-arginine + 7-amino-4-methylcoumarin; Lateolabrax japonicus [Cai 2011]
- benzyloxycarbonyl-L-Lys benzoyl ester + H2O -> benzyloxycarbonyl-L-Lys + benzoate; Bos taurus [Foucault 1974]
- benzyloxycarbonyl-L-phenylalaninyl-L-seryl-L-arginine-4-methylcoumaryl-7-amide + H2O -> benzyloxycarbonyl-L-phenylalaninyl-L-seryl-L-arginine + 7-amino-4-methylcoumarin; Lateolabrax japonicus [Cai 2011]
- benzyloxycarbonyl-L-valyl-L-leucyl-L-lysine-4-methylcoumaryl-7-amide + H2O -> benzyloxycarbonyl-L-valyl-L-leucyl-L-lysine + 7-amino-4-methylcoumarin; Lateolabrax japonicus [Cai 2011]
- benzyloxycarbonyl-L-valyl-L-prolyl-L-arginine-4-methylcoumaryl-7-amide + H2O -> benzyloxycarbonyl-L-valyl-L-prolyl-L-arginine + 7-amino-4-methylcoumarin; Lateolabrax japonicus [Cai 2011]
- benzyloxycarbonyl-Leu-Arg-Arg-7-amido-4-methylcoumarin + H2O -> benzyloxycarbonyl-Leu-Arg-Arg + 7-amino-4-methylcoumarin (51.4% of the activtiy with benzyloxycarbonyl-Phe-Ser-Arg-7-amido-4-methylcoumarin); Channa argus [Zhou 2012]
- benzyloxycarbonyl-Leu-Lys-Arg-7-amido-4-methylcoumarin + H2O -> benzyloxycarbonyl-Leu-Lys-Arg + 7-amino-4-methylcoumarin (44.5% of the activtiy with benzyloxycarbonyl-Phe-Ser-Arg-7-amido-4-methylcoumarin); Channa argus [Zhou 2012]
- Benzyloxycarbonyl-Lys methyl ester + H2O -> Benzyloxycarbonyl-Lys + methanol; Bos taurus [Foucault 1974]
- benzyloxycarbonyl-Lys p-nitrophenyl ester + H2O -> benzyloxycarbonyl-Lys + p-nitrophenol; Bos taurus [Compton 1986, Foucault 1974]
- benzyloxycarbonyl-Lys-thiobenzyl ester + H2O -> benzyloxycarbonyl-Lys + phenylmethanethiol; Rattus norvegicus, Sarda sarda [Wang 1997, Willett 1995, Klomklao 2007]
- benzyloxycarbonyl-Phe-Arg-4-nitroanilide + H2O -> ?; Helicoverpa zea [Volpicella 2003]
- benzyloxycarbonyl-Phe-Arg-7-amido-4-methylcoumarin + H2O -> ?; Bos taurus [Melo 2002]
- benzyloxycarbonyl-Phe-Ser-Arg-7-amido-4-methylcoumarin + H2O -> benzyloxycarbonyl-Phe-Ser-Arg + 7-amino-4-methylcoumarin; Channa argus [Zhou 2012]
- benzyloxycarbonyl-Val-Leu-Lys-7-amido-4-methylcoumarin + H2O -> benzyloxycarbonyl-Val-Leu-Lys + 7-amino-4-methylcoumarin (27.1% of the activtiy with benzyloxycarbonyl-Phe-Ser-Arg-7-amido-4-methylcoumarin); Channa argus [Zhou 2012]
- benzyloxycarbonyl-Val-Pro-Arg-7-amido-4-methylcoumarin + H2O -> benzyloxycarbonyl-Val-Pro-Arg + 7-amino-4-methylcoumarin (33.5% of the activtiy with benzyloxycarbonyl-Phe-Ser-Arg-7-amido-4-methylcoumarin); Channa argus [Zhou 2012]
- benzyloxycarbonylglycyl-L-prolyl-L-arginine-4-methylcoumaryl-7-amide + H2O -> benzyloxycarbonylglycyl-L-prolyl-L-arginine + 7-amino-4-methylcoumarin; Streptomyces griseus, Streptomyces omiyaensis [Uesugi 2011]
- beta-crystallin + H2O -> ?; Bos taurus [Miao 2009]
- beta-lactoglobulin + H2O -> (not stated); Homo sapiens [Morisawa 2009]
- bovine heart cytochrome c + H2O -> ?; Bos taurus [Kalli 2008]

References:
[Bode 1979] Bode, W. Aktivierung, Aktivität und Inhibierung des Rindertrypsins (1979), Naturwissenschaften, 66, 251-258.
[Johnson 1999] Johnson, A.; Gautham, N.; Pattabhi, V. Crystal structure at 1.63 A resolution of the native form of porcine beta-trypsin: revealing an acetate ion binding site and functional water network (1999), Biochim. Biophys. Acta, 1435, 7-21.
[Compton 1986] Compton, P.D.; Coll, R.J.; Fink, A.L. Effects of methanol cryosolvents on the structural and catalytic properties of bovine trypsin (1986), J. Biol. Chem., 261, 1248-1252.
[Wang 1997] Wang, E.C.W.; Hung, S.H.; Cahoon, M.; Hedstrom, L. The role of the Cys191-Cys220 disulfide bond in trypsin: new targets for engineering substrate specificity (1997), Protein Eng., 10, 405-411.
[Osir 1995] Osir, E.O.; Abubakar, L.; Imbuga, M.O. Purification and characterization of a midgut lectin-trypsin complex from the tsetse fly Glossina longipennis (1995), Parasitol. Res., 81, 276-281.
[Willett 1995] Willett, W.S.; Gillmor, S.A.; Perona, J.J.; Flettrick, R.J.; Craik, C.S. Engineered metal regulation of trypsin specificity (1995), Biochemistry, 34, 2172-2180.
[Blanco 1991] Blanco, R.M.; Alvaron, G.; Guisan, J.M. Enzyme reaction engineering: design of peptide synthesis by stabilized trypsin (1991), Enzyme Microb. Technol., 13, 573-583.
[Lee 1994] Lee, K.; Ozanne, S.E.; Rowe, I.C.M.; Hales, C.N.; Ashford, M.L.J. The effects of trypsin on ATP-sensitive potassium channel properties and sulfonylurea receptors in the CRI-G1 insulin-secreting cell line (1994), Mol. Pharmacol., 46, 176-185.
[Foucault 1974] Foucault, G.; Seydoux, F.; Yon, J. Comparative kinetic properties of alpha, beta and psi form of trypsin (1974), Eur. J. Biochem., 47, 295-302.
[Lesner 2001] Lesner, A.; Kupryszewski, G.; Rolka, K. Chromogenic substrates of bovine beta-trypsin: the influence of an amino acid residue in P1 position on their interaction with the enzyme (2001), Biochem. Biophys. Res. Commun., 285, 1350-1353.
[Marana 2002] Marana, S.R.; Lopes, A.R.; Juliano, L.; Juliano, M.A.; Ferreira, C.; Terra, W.R. Subsites of trypsin active site favor catalysis or substrate binding (2002), Biochem. Biophys. Res. Commun., 290, 494-497.
[Volpicella 2003] Volpicella, M.; Ceci, L.R.; Cordewener, J.; America, T.; Gallerani, R.; Bode, W.; Jongsma, M.A.; Beekwilder, J. Properties of purified gut trypsin from Helicoverpa zea, adapted to proteinase inhibitors (2003), Eur. J. Biochem., 270, 10-19.
[Ahsan 2001] Ahsan, M.N.; Watabe, S. Kinetic and structural properties of two isoforms of trypsin isolated from the viscera of Japanese anchovy, Engraulis japonicus (2001), J. Protein Chem., 20, 49-58.
[Melo 2002] Melo, F.R.; Rigden, D.J.; Franco, O.L.; Mello, L.V.; Ary, M.B.; Grossi de Sa, M.F.; Bloch, C.Jr. Inhibition of trypsin by cowpea thionin: characterization, molecular modeling, and docking (2002), Proteins Struct. Funct. Genet., 48, 311-319.
[Stenman 2005] Stenman, M.; Ainola, M.; Valmu, L.; Bjartell, A.; Ma, G.; Stenman, U.H.; Sorsa, T.; Luukkainen, R.; Konttinen, Y.T. Trypsin-2 degrades human type II collagen and is expressed and activated in mesenchymally transformed rheumatoid arthritis synovitis tissue (2005), Am. J. Pathol., 167, 1119-1124.
[Wu 2004] Wu, J.; Liu, F.; Nilsson, A.; Duan, R.D. Pancreatic trypsin cleaves intestinal alkaline sphingomyelinase from mucosa and enhances the sphingomyelinase activity (2004), Am. J. Physiol. Gastrointest. Liver Physiol., 287, G967-G973.
[Zablotna 2004] Zablotna, E.; Dysasz, H.; Lesner, A.; Jaskiewicz, A.; Kazmierczak, K.; Miecznikowska, H.; Rolka, K. A simple method for selection of trypsin chromogenic substrates using combinatorial chemistry approach (2004), Biochem. Biophys. Res. Commun., 319, 185-188.
[Sienczyk 2006] Sienczyk, M.; Oleksyszyn, J. Inhibition of trypsin and urokinase by Cbz-amino(4-guanidinophenyl)methanephosphonate aromatic ester derivatives: the influence of the ester group on their biological activity (2006), Bioorg. Med. Chem. Lett., 16, 2886-2890.
[Grishina 2005] Grishina, Z.; Ostrowska, E.; Halangk, W.; Sahin-Toth, M.; Reiser, G. Activity of recombinant trypsin isoforms on human proteinase-activated receptors (PAR): mesotrypsin cannot activate epithelial PAR-1, -2, but weakly activates brain PAR-1 (2005), Br. J. Pharmacol., 146, 990-999.
[Kurtovic 2006] Kurtovic, I.; Marshall, S.N.; Simpson, B.K. Isolation and characterization of a trypsin fraction from the pyloric ceca of chinook salmon (Oncorhynchus tshawytscha) (2006), Comp. Biochem. Physiol. B, 143, 432-440.
[Stosova 2008] Stosova, T.; Sebela, M.; Rehulka, P.; Sedo, O.; Havlis, J.; Zdrahal, Z. Evaluation of the possible proteomic application of trypsin from Streptomyces griseus (2008), Anal. Biochem., 376, 94-102.
[Gombos 2008] Gombos, L.; Kardos, J.; Patthy, A.; Medveczky, P.; Szilagyi, L.; Malnasi-Csizmadia, A.; Graf, L. Probing conformational plasticity of the activation domain of trypsin: the role of glycine hinges (2008), Biochemistry, 47, 1675-1684.
[Toyota 2007] Toyota, E.; Iyaguchi, D.; Sekizaki, H.; Itoh, K.; Tanizawa, K. Kinetic properties of three isoforms of trypsin isolated from the pyloric caeca of chum salmon (Oncorhynchus keta) (2007), Biol. Pharm. Bull., 30, 1648-1652.
[Szepessy 2006] Szepessy, E.; Sahin-Toth, M. Human mesotrypsin exhibits restricted S1 subsite specificity with a strong preference for small polar side chains (2006), FEBS J., 273, 2942-2954.
[Asgeirsson 2006] Asgeirsson, B.; Cekan, P. Microscopic rate-constants for substrate binding and acylation in cold-adaptation of trypsin I from Atlantic cod (2006), FEBS Lett., 580, 4639-4644.
[Lopes 2006] Lopes, A.R.; Juliano, M.A.; Marana, S.R.; Juliano, L.; Terra, W.R. Substrate specificity of insect trypsins and the role of their subsites in catalysis (2006), Insect Biochem. Mol. Biol., 36, 130-140.
[Klomklao 2007] Klomklao, S.; Benjakul, S.; Visessanguan, W.; Kishimura, H.; Simpson, B.K. 29 kDa trypsin from the pyloric ceca of Atlantic bonito (Sarda sarda): recovery and characterization (2007), J. Agric. Food Chem., 55, 4548-4553.
[Wang 2006] Wang, Y.; Luo, W.; Wartmann, T.; Halangk, W.; Sahin-Toth, M.; Reiser, G. Mesotrypsin, a brain trypsin, activates selectively proteinase-activated receptor-1, but not proteinase-activated receptor-2, in rat astrocytes (2006), J. Neurochem., 99, 759-769.
[Legowska 2009] Legowska, A.; Debowski, D.; Lesner, A.; Wysocka, M.; Rolka, K. Introduction of non-natural amino acid residues into the substrate-specific P(1) position of trypsin inhibitor SFTI-1 yields potent chymotrypsin and cathepsin G inhibitors (2009), Bioorg. Med. Chem., 17, 3302-3307.
[Deppe 2010] Deppe, M.; Risopatron, J.; Sanchez, R. Trypsin and chymotrypsin are involved in the progesterone-induced acrosome reaction in canine spermatozoa (2010), Reprod. Domest. Anim., 45, 453-457.
[Elphick 2008] Elphick, D.; Liddell, S.; Mahida, Y.R. Impaired luminal processing of human defensin-5 in Crohns disease: persistence in a complex with chymotrypsinogen and trypsin (2008), Am. J. Pathol., 172, 702-713.
[Mayoral 2009] Mayoral, J.G.; Alarcon, F.J.; Martinez, T.F.; Barranco, P.; Noriega, F. An improved end-point fluorimetric procedure for the determination of low amounts of trypsin activity in biological samples using rhodamine-110-based substrates (2009), Appl. Biochem. Biotechnol., 160, 1-8.
[Wu 2009a] Wu, Z.L.; Ethen, C.; Hickey, G.E.; Jiang, W. Active 1918 pandemic flu viral neuraminidase has distinct N-glycan profile and is resistant to trypsin digestion (2009), Biochem. Biophys. Res. Commun., 379, 749-753.
[Miao 2009] Miao, A.; Dai, Y.; Ji, Y.; Jiang, Y.; Lu, Y. Liquid-chromatographic and mass-spectrometric identification of lens proteins using microwave-assisted digestion with trypsin-immobilized magnetic nanoparticles (2009), Biochem. Biophys. Res. Commun., 380, 603-608.
[Chen 2009] Chen, N.; Zou, J.; Wang, S.; Ye, Y.; Huang, Y.; Gadda, G.; Yang, J.J. Designing protease sensors for real-time imaging of trypsin activation in pancreatic cancer cells (2009), Biochemistry, 48, 3519-3526.
[Li 2008] Li, J.; Wu, J.; Wang, Y.; Xu, X.; Liu, T.; Lai, R.; Zhu, H. A small trypsin inhibitor from the frog of Odorrana grahami (2008), Biochimie, 90, 1356-1361.
[Morisawa 2009] Morisawa, Y.; Kitamura, A.; Ujihara, T.; Zushi, N.; Kuzume, K.; Shimanouchi, Y.; Tamura, S.; Wakiguchi, H.; Saito, H.; Matsumoto, K. Effect of heat treatment and enzymatic digestion on the B cell epitopes of cows milk proteins (2009), Clin. Exp. Allergy, 39, 918-925.
[Stefanov 2009] Stefanov, E.K.; Ferrage, J.M.; Parchim, N.F.; Lee, C.E.; Reginelli, A.D.; Tache, M.; Anderson, R.A. Modification of the zone of polarizing activity signal by trypsin (2009), Dev. Growth Differ., 51, 123-133.
[Pilpel 2008] Pilpel, N.; Nezer, I.; Applebaum, S.W.; Heifetz, Y. Mating-increases trypsin in female Drosophila hemolymph (2008), Insect Biochem. Mol. Biol., 38, 320-330.
[Jung 2008] Jung, H.J.; Jeong, K.S.; Lee, D.G. Effective antibacterial action of tat (47-58) by increased uptake into bacterial cells in the presence of trypsin (2008), J. Microbiol. Biotechnol., 18, 990-996.
[Kalli 2008] Kalli, A.; Hakansson, K. Comparison of the electron capture dissociation fragmentation behavior of doubly and triply protonated peptides from trypsin, Glu-C, and chymotrypsin digestion (2008), J. Proteome Res., 7, 2834-2844.
[Larsen 2008] Larsen, A.K.; Seternes, O.M.; Larsen, M.; Aasmoe, L.; Bang, B. Salmon trypsin stimulates the expression of interleukin-8 via protease-activated receptor-2 (2008), Toxicol. Appl. Pharmacol., 230, 276-282.
[Marcuschi 2010] Marcuschi, M.; Esposito, T.S.; Machado, M.F.; Hirata, I.Y.; Machado, M.F.; Silva, M.V.; Carvalho, L.B.; Oliveira, V.; Bezerra, R.S. Purification, characterization and substrate specificity of a trypsin from the Amazonian fish tambaqui (Colossoma macropomum) (2010), Biochem. Biophys. Res. Commun., 396, 667-673.
[Wu 2010] Wu, P.; Weisell, J.; Pakkala, M.; Peraekylae, M.; Zhu, L.; Koistinen, R.; Koivunen, E.; Stenman, U.H.; Naervaenen, A.; Koistinen, H. Identification of novel peptide inhibitors for human trypsins (2010), Biol. Chem., 391, 283-293.
[Stefansson 2010] Stefansson, B.; Helgadottir, L.; Olafsdottir, S.; Gudmundsdottir, A.; Bjarnason, J.B. Characterization of cold-adapted Atlantic cod (Gadus morhua) trypsin I--kinetic parameters, autolysis and thermal stability (2010), Comp. Biochem. Physiol. B, 155, 186-194.
[Fuchise 2009] Fuchise, T.; Kishimura, H.; Sekizaki, H.; Nonami, Y.; Kanno, G.; Klomklao, S.; Benjakul, S.; Chun, B. Purification and characteristics of trypsins from cold-zone fish, Pacific cod (Gadus macrocephalus) and saffron cod (Eleginus gracilis) (2009), Food Chem., 116, 611-616.
[Khantaphant 2010] Khantaphant, S.; Benjakul, S. Purification and characterization of trypsin from the pyloric caeca of brownstripe red snapper (Lutjanus vitta) (2010), Food Chem., 120, 658-664.
[Uesugi 2011] Uesugi, Y.; Usuki, H.; Arima, J.; Iwabuchi, M.; Hatanaka, T. Molecular dissection of Streptomyces trypsin on substrate recognition (2011), Biochim. Biophys. Acta, 1814, 1295-1304.
[Fuchise 2010] Fuchise, T.; Kishimura, H.; Yang, Z.H.; Kojoma, M.; Toyota, E.; Sekizaki, H. Atlantic cod trypsin-catalyzed peptide synthesis with inverse substrates as acyl donor components (2010), Chem. Pharm. Bull., 58, 484-487.
[Cai 2011] Cai, Q.F.; Jiang, Y.K.; Zhou, L.G.; Sun, L.C.; Liu, G.M.; Osatomi, K.; Cao, M.J. Biochemical characterization of trypsins from the hepatopancreas of Japanese sea bass (Lateolabrax japonicus) (2011), Comp. Biochem. Physiol. B, 159, 183-189.
[Kanno 2011a] Kanno, G.; Kishimura, H.; Ando, S.; Klomklao, S.; Nalinanon, S.; Benjakul, S.; Chun, B.; Saeki, H. Structural properties of trypsin from cold-adapted fish, arabesque greenling (Pleurogrammus azonus) (2011), Eur. Food Res. Technol., 232, 381-388.
[Wahlgren 2011] Wahlgren, W.Y.; Pal, G.; Kardos, J.; Porrogi, P.; Szenthe, B.; Patthy, A.; Graf, L.; Katona, G. The catalytic aspartate is protonated in the Michaelis complex formed between trypsin and an in vitro evolved substrate-like inhibitor: a refined mechanism of serine protease action (2011), J. Biol. Chem., 286, 3587-3596.
[De 2010] De, D.; Chakraborty, P.D.; Bhattacharyya, D. Regulation of trypsin activity by peptide fraction of an aqueous extract of human placenta used as wound healer (2010), J. Cell. Physiol., 226, 2033-2040.
[Kwong 2010] Kwong, K.; Nassenstein, C.; de Garavilla, L.; Meeker, S.; Undem, B.J. Thrombin and trypsin directly activate vagal C-fibres in mouse lung via protease-activated receptor-1 (2010), J. Physiol., 588, 1171-1177.
[Zhou 2012] Zhou, L.; Ruan, M.; Cai, Q.; Liu, G.; Sun, L.; Su, W.; Cao, M. Purification, characterization and cDNA cloning of a trypsin from the hepatopancreas of snakehead (Channa argus) (2012), Comp. Biochem. Physiol. B, 161, 247-254.
[Unajak 2012] Unajak, S.; Meesawat, P.; Paemanee, A.; Areechon, N.; Engkagul, A.; Kovitvadhi, U.; Kovitvadhi, S.; Rungruangsak-Torrissen, K.; Choowongkomon, K. Characterisation of thermostable trypsin and determination of trypsin isozymes from intestine of Nile tilapia (Oreochromis niloticus L.) (2012), Food Chem., 134, 1533-1541.
[Villalba-Villalba 2013] Villalba-Villalba, A.G.; Ramirez-Suarez, J.C.; Valenzuela-Soto, E.M.; Sanchez, G.G.; Ruiz, G.C.; Pacheco-Aguilar, R. Trypsin from viscera of vermiculated sailfin catfish, Pterygoplichthys disjunctivus, Weber, 1991: its purification and characterization (2013), Food Chem., 141, 940-945.
[Khangembam 2015] Khangembam, B.K.; Chakrabarti, R. Trypsin from the digestive system of carp Cirrhinus mrigala: purification, characterization and its potential application (2015), Food Chem., 175, 386-394.
[Lacerda 2014] Lacerda, C.D.; Teixeira, A.E.; de Oliveira, J.S.; Silva, S.F.; Vasconcelos, A.V.; Gouveia, D.G.; da Silva, A.R.; Santoro, M.M.; dos Mares-Guia, M.L.; Santos, A.M. Gamma trypsin: purification and physicochemical characterization of a novel bovine trypsin isoform (2014), Int. J. Biol. Macromol., 70, 179-186.